# GFRA2
Organism: Homo sapiens
Identifier: O00451
Protein name: GDNF family receptor alpha-2

Regulation collected from pathway and interaction resources:
NRTN (Neurturin) activates GFRA2 [CellTalkDB, EMBRACE, Fantom5, HINT, HPMR, HPRD, Ramilowski2015, Reactome, STRING, UniProt, Wang, connectomeDB2020, iTALK; PMID 918280310829012, 9182803, 10829012, 11544105, 29414779, 31392261, 31535977, 9407096, 9192898, 108]
GDNF (Glial cell line-derived neurotrophic factor) activates GFRA2 [CellTalkDB, Fantom5, HINT, HPMR, HPRD, Ramilowski2015, Reactome, SIGNOR, STRING, Wang, connectomeDB2020, iTALK; PMID 91828039407096, 9182803, 9407096, 10829012, 941, 9192898]
RET (Proto-oncogene tyrosine-protein kinase receptor Ret) acts on GFRA2 [Cellinker, HINT; PMID 9883723, 31392261, 31535977]
ARTN (Artemin) acts on GFRA2 [CellTalkDB, Cellinker, Reactome; PMID 32196115, 9883723]
PSPN (Persephin) acts on GFRA2 [CellTalkDB, Reactome; PMID 32196115]

Intercellular roles and location: adhesion, cell adhesion, cell surface, extracellular, intracellular, plasma membrane, plasma membrane peripheral, receptor, transmembrane